manidipine
Mus musculus, Comparative Toxicogenomics Database, MeSH C054218

Manidipine binds to:
- Drd1, Drd2 (PMID 8794996)

Interactions in context:
- manidipine inhibits the reaction [SCH 23390 binds to DRD1 protein] (PMID 9533112)
- manidipine inhibits the reaction [Raclopride binds to DRD2 protein] (PMID 9533112)
